COLEC11
Organism: Homo sapiens
Identifier: Q9BWP8
Protein name: Collectin-11

Regulation collected from pathway and interaction resources:
- Binding partners, no direction known: COLEC11 [HINT, IntAct; PMID 20956340, 25912189, 24174618]

Intercellular roles and location: extracellular, intracellular, receptor, secreted